Organism: Homo sapiens
Source: CORUM
Purification: affinity chromatography technology; cosedimentation through density gradient
Reference: PMID 14559996

Subunits (10):
- ACTL6A (actin like 6A): Actin-like protein 6A
- ARID1A (AT-rich interaction domain 1A): AT-rich interactive domain-containing protein 1A
- PRMT5 (protein arginine methyltransferase 5): Protein arginine N-methyltransferase 5
- SMARCA2 (SWI/SNF related BAF chromatin remodeling complex subunit ATPase 2): Probable global transcription activator SNF2L2
- SMARCB1 (SWI/SNF related BAF chromatin remodeling complex subunit B1): SWI/SNF-related matrix-associated actin-dependent regulator of chromatin subfamily B member 1
- SMARCC1 (SWI/SNF related BAF chromatin remodeling complex subunit C1): SWI/SNF complex subunit SMARCC1
- SMARCC2 (SWI/SNF related BAF chromatin remodeling complex subunit C2): SWI/SNF complex subunit SMARCC2
- SMARCD1 (SWI/SNF related BAF chromatin remodeling complex subunit D1): SWI/SNF-related matrix-associated actin-dependent regulator of chromatin subfamily D member 1
- SMARCD2 (SWI/SNF related BAF chromatin remodeling complex subunit D2): SWI/SNF-related matrix-associated actin-dependent regulator of chromatin subfamily D member 2
- SMARCE1 (SWI/SNF related BAF chromatin remodeling complex subunit E1): SWI/SNF-related matrix-associated actin-dependent regulator of chromatin subfamily E member 1

Complex: BRM-associated complex
Synonyms: BRM containing SWI/SNF remodeling complex
Functions: DNA binding; nucleus; DNA topological change; regulation of DNA-templated transcription; protein methylation; chromosome organization; regulation of RNA biosynthetic process
